CDP-diacylglycerol biosynthesis in Shewanella baltica (strain OS155 / ATCC BAA-1091)

Class: Phospholipid metabolism

Sub-pathway: CDP-diacylglycerol from sn-glycerol 3-phosphate
Step 1 of 3: Glycerol-3-phosphate acyltransferase, gene plsB (Sbal_0157), UniProt A3CYX8, EC 2.3.1.15
  sn-glycerol 3-phosphate + an acyl-CoA = a 1-acyl-sn-glycero-3-phosphate + CoA [RHEA:15325]
  Location: Cell inner membrane; Peripheral membrane protein; Cytoplasmic side
  Evidence for the pathway: by sequence model
